Summary of the phenylpropanoid metabolic pathway as well as the relative expression levels and patterns of key genes in the hybrids
Proteomic analysis reveals that auxin homeostasis influences the eighth internode length heterosis in maize (Zea mays). Yongqiang Chen, et al. Sci Rep. 2018;8:7159. PMC5940786, Figure 6

Summary of the phenylpropanoid metabolic pathway as well as the relative expression levels and patterns of key genes in the hybrids. Genes with the associated EC number are provided. Accessions encode the differentially accumulated proteins identified in this study. PAL, phenylalanine ammonia lyase; C4H, cinnamate 4-hydroxylase; CCR, cinnamoyl-CoA reductase; CAD, cinnamyl-alcohol dehydrogenase; FLS, flavonol synthase; DFR, dihydroflavonol 4-reductase; CHS, chalcone synthase; CHI, chalcone isomerase; and F3H, flavanone 3-hydroxylase.
